EC 3.6.1.5: apyrase (BRENDA) (part 6 of 9)
Reaction: a nucleoside 5'-diphosphate + H2O = a nucleoside 5'-phosphate + phosphate

Protein in Legionella pneumophila: studied in [Sansom 2008, Zebisch 2013]
Natural substrates and products in Legionella pneumophila: Lpg1905 is essentially required for intracellular replication of Legionella pneumophila in eukaryotic cells leading to the Legionnaires disease, a severe and potentially fatal form of pneumonia [Sansom 2008]; GDP + H2O -> GMP + phosphate [Zebisch 2013]
Substrates and products in Legionella pneumophila: ADP + 2 H2O -> adenosine + 2 phosphate [Sansom 2008]; ATP + 2 H2O -> AMP + 2 phosphate (slight preference for ATP as substrate) [Sansom 2008]; GDP + H2O -> GMP + phosphate [Sansom 2008]; GTP + 2 H2O -> GMP + 2 phosphate [Sansom 2008]; the enzyme shows the ability to hydrolyze nucleoside tri- and diphosphates, but has limited activity against CTP, CDP, UTP, and UDP [Sansom 2008]
Metals and ions in Legionella pneumophila: Ca2+ (activates) [Sansom 2008]; Mg2+ (activates) [Sansom 2008]; Lpg1905 is dependent on divalent metal cations [Sansom 2008]; Zn2+ (activates) [Sansom 2008]
Inhibitors (-) in Legionella pneumophila: POM-1 (i.e. Na6[H2W12O40], a polyoxometalate) [Sansom 2008]; POM-6 (i.e. (NH4)18[NaSb9W21O86], a polyoxometalate) [Sansom 2008]
Ki in Legionella pneumophila: 0.067 mM for POM-6 (pH 7.4, 37°C, recombinant enzyme) [Sansom 2008]; 0.267 mM for POM-1 (pH 7.4, 37°C, recombinant enzyme) [Sansom 2008]
KM in Legionella pneumophila: substrate specificity and Michaelis-Menten kinetics, overview [Sansom 2008]; 0.4 mM for ATP (pH 7.4, 37°C, recombinant enzyme) [Sansom 2008]; 1 mM for ADP (pH 7.4, 37°C, recombinant enzyme) [Sansom 2008]
Specific activity in Legionella pneumophila: catalytic efficiency [Sansom 2008]
Variants in Legionella pneumophila: E159A (site-directed mutagenesis, inactive mutant) [Sansom 2008]; following intratracheal inoculation of A/J mice, none of the Lpg1905 mutants is able to restore virulence to an lpg1905 mutant during lung infection [Sansom 2008]; N168A (site-directed mutagenesis, the mutant shows reduced activity due to decreased affinity for the nucleotide substrates, with a relatively increased Km 1.3fold for ATP hydrolysis and 3fold for ADP hydrolysis for the mutant enzyme, the mutant partially restores the ability of an enzyme-deficient Legionella pneumophila lpg1905 mutant strain to replicate in THP-1 macrophages) [Sansom 2008]; Q193A (site-directed mutagenesis, inactive mutant) [Sansom 2008]; R122A (site-directed mutagenesis, inactive mutant) [Sansom 2008]; W384A (site-directed mutagenesis, inactive mutant) [Sansom 2008]
Subunits in Legionella pneumophila: the enzyme contains five apyrase conserved regions [Sansom 2008]
pH optimum in Legionella pneumophila: 7.4 [Sansom 2008]
pH range in Legionella pneumophila: 5-9 (significant hydrolysis of both ATP and ADP at pH 6.5-pH 8.0, negligible hydrolysis of ATP or ADP substrates occurs at pH 9.0 or at pH 6.0 or lower) [Sansom 2008]
Temperature optimum in Legionella pneumophila: 37 °C (assay at) [Sansom 2008]
Crystal structure in Legionella pneumophila: hanging drop vapor diffusion method, using either 30% (w/v) pentaerythritol propoxylate 629 100 mM HEPES-NaOH pH 7.7, 50 mM MgCl2 or 100 mM MES-NaOH pH 5.0-6.0, 10-20% (w/v) PEG 3350 or 100 mM HEPES-NaOH pH 7.5, 1.4 M ammonium sulfate or 14% (w/v) PEG 3350, 200 mM KBr, 100 mM MES-NaOH pH 6.4 or in 100 mM Tris-HCl pH 7.3, 200 mM potassium/sodium tartrate, 18% (w/v) PEG 3350 with 10 mM sodium polytungstate [Zebisch 2013]
Cloning in Legionella pneumophila: expression of a His6-tagged Lpg1905 using plasmid pRSET:lpg1905 in Escherichia coli BL21(DE3) C41 strain [Sansom 2008]; expressed in Escherichia coli Rosetta cells [Zebisch 2013]
Purification in Legionella pneumophila: recombinant His6-tagged Lpg1905 from Escherichia coli BL21(DE3) C41 strain by nickel affinity chromatography [Sansom 2008]; HisTrap column chromatography, HiTrap Q column chromatography, and HiLoad S200 gel filtration [Zebisch 2013]
Names used in Legionella pneumophila: ecto-nucleoside triphosphate diphosphohydrolase [Sansom 2008]; Lpg1905 [Sansom 2008]; Lpg1905 is a prokaryotic member of the CD39/NTPDase1 family of enzymes [Sansom 2008]; NTPDase [Sansom 2008]; NTPDase1 [Zebisch 2013]; nucleoside triphosphate diphosphohydrolase 1 [Zebisch 2013]

Protein in Triatoma infestans: studied in [Faudry 2006]; apy79 (Q70GK8) [Faudry 2004a]; apy79 (Q70GK8) (five N-glycosylated isoforms of 88, 82, 79,68, and 67 kDa molecular masses; apy79 (Q70GK8): precursor molecule, 79 kDa isoform) [Faudry 2004b]
Natural substrates and products in Triatoma infestans: enzyme inhibits ADP-induced human platelet aggregation [Faudry 2004b]
Substrates and products in Triatoma infestans: ADP + H2O -> AMP + phosphate (activity in decreasing order: ADP, IDP, CDP, GDP) [Faudry 2004b]; ATP + 2 H2O -> AMP + 2 phosphate (activity in decreasing order: ATP, CTP, GTP, UTP, ITP) [Faudry 2004b]; CDP + H2O -> CMP + phosphate (activity in decreasing order: ADP, IDP, CDP, GDP) [Faudry 2004b]; CTP + 2 H2O -> CMP + 2 phosphate (activity in decreasing order: ATP, CTP, GTP, UTP, ITP) [Faudry 2004b]; GDP + H2O -> GMP + phosphate (activity in decreasing order: ADP, IDP, CDP, GDP) [Faudry 2004b]; GTP + 2 H2O -> GMP + 2 phosphate (activity in decreasing order: ATP, CTP, GTP, UTP, ITP) [Faudry 2004b]; IDP + H2O -> IMP + phosphate (activity in decreasing order: ADP, IDP, CDP, GDP) [Faudry 2004b]; ITP + 2 H2O -> IMP + 2 phosphate (activity in decreasing order: ATP, CTP, GTP, UTP, ITP) [Faudry 2004b]; no substrate: nucleoside 5-monophosphates, glycerol phosphate, glycose 6-phosphate, UDP-galactose [Faudry 2004b]; UTP + 2 H2O -> UMP + 2 phosphate (activity in decreasing order: ATP, CTP, GTP, UTP, ITP) [Faudry 2004b]
Metals and ions in Triatoma infestans: Co2+ (required, may be substituted by Mg2+, Mg2+) [Faudry 2004b]; Mg2+ (required, may be substituted by Mn2+, Co2+) [Faudry 2004b]; Mn2+ (required, may be substituted by Mg2+, Co2+) [Faudry 2004b]
Inhibitors (-) in Triatoma infestans: NaF (1 mM, inhibition) [Faudry 2004b]; vanadate (1 mM, inhibition) [Faudry 2004b]
Specific activity in Triatoma infestans: 1200 µmol/min/mg (hydrolysis of ADP, 37°C, pH 8.0) [Faudry 2004b]; 1500 µmol/min/mg (hydrolysis of ATP, 37°C, pH 8.0) [Faudry 2004b]
Source tissue in Triatoma infestans: saliva [Faudry 2006, Faudry 2004b]; saliva (storage of enzyme in lumen of salivary gland D1 pairs, about one half of enzyme is consumed during feeding, upregulation of enzyme mRNA level after feeding) [Faudry 2004a]
Post-translational modification in Triatoma infestans: enzyme oligomers are stabilized by intermolecular disulfide bonds [Faudry 2006]; glycoprotein (N-glycosylated protein) [Faudry 2004b]; glycoprotein (purification gives five N-glycosylated proteins of 88, 82, 79, 68, and 67 kDa molecular masses) [Faudry 2004b]; proteolytic modification (sequence contains a 23 amino acid signal peptide) [Faudry 2004b]
Subunits in Triatoma infestans: dimer (or trimer, of isoforms with molecular masses of 88000, 82000, 79000, 68000, or 67000 Da) [Faudry 2006]; trimer (or dimer, of isoforms with molecular masses of 88000, 82000, 79000, 68000, or 67000 Da) [Faudry 2006]; x * 79000, glycosylated form, SDS-PAGE, x * 59800, unglycosylated mature form, calculated [Faudry 2004b]; x * 88000, 82000, 79000, 68000, or 67000, SDS-PAGE [Faudry 2004b]
Molecular weight in Triatoma infestans: 205000 Da (analystical ultracentrifugation) [Faudry 2006]; 59800 Da (x * 79000, glycosylated form, SDS-PAGE, x * 59800, unglycosylated mature form, calculated) [Faudry 2004b]; 79000 Da (x * 79000, glycosylated form, SDS-PAGE, x * 59800, unglycosylated mature form, calculated) [Faudry 2004b]; 88000 Da (x * 88000, 82000, 79000, 68000, or 67000, SDS-PAGE) [Faudry 2004b]
pH optimum in Triatoma infestans: 8 (both hydrolysis of ATP and ADP) [Faudry 2004b]
Temperature optimum in Triatoma infestans: 37 °C (both hydrolysis of ATP and ADP) [Faudry 2004b]
pI in Triatoma infestans: 4.9-5.4 (isoelectric focusing) [Faudry 2006]
Purification in Triatoma infestans: salivary enzyme, purification gives five N-glycosylated proteins of 88, 82, 79, 68, and 67 kDa molecular masses [Faudry 2004b]

Protein in Leishmania infantum: studied in [Maia 2013, Maia 2019a]; K7ZBX8 [Magalhaes 2016]; LINJ_15_0030 (A4HWA0) [Maia 2019b]
Natural substrates and products in Leishmania infantum: ATP + 2 H2O -> AMP + 2 phosphate [Maia 2013, Magalhaes 2016]; ADP + H2O -> AMP + phosphate [Maia 2019a, Magalhaes 2016]; ATP + H2O -> ADP + phosphate [Maia 2019a]
Metals and ions in Leishmania infantum: Ca2+ (ATP hydrolysis is more effective in the presence of 1 mM CaCl2 than in the presence of 1 mM MgCl2) [Maia 2013]; Mg2+ (ATP hydrolysis is more effective in the presence of 1 mM CaCl2 than in the presence of 1 mM MgCl2) [Maia 2013]; Ca2+ (activates) [Maia 2019a]
Inhibitors (-) in Leishmania infantum: EDTA (complete inhibition at 5 mM) [Maia 2013]; EGTA (complete inhibition at 5 mM) [Maia 2013]; 0.1 mM N,N'-dicyclohexylcarbodiimide does not affect significantly ATP hydrolysis [Maia 2013]; Sodium azide (24% inhibition at 1 mM) [Maia 2013]; amphotericin B, fluconazole, ketoconazole or allopurinol do not significantly affect ATPase and/or ADPase activity of promastigotes preparation, no or poor to low (at high concentrations) inhibition [Maia 2019a]; pentamidine isethionate (PEN, inhibits 74% and 35% of the ATPase and ADPase activities, respectively of the purified enzyme NTPDase 1, no inhibition of NTPDase 2) [Maia 2019a]; suramin (noncompetitive inhibition, inhibition mechanism analysis, overview) [Magalhaes 2016]
KM in Leishmania infantum: kinetic analysis [Magalhaes 2016]
Function in Leishmania infantum: immune sera that recognize specifically the B domain of NTPDase 1 are produced against synthetic peptides (LbB1LJ and LbB2LJ) derived from this domain. The polyclonal antibodies have effective anti-leishmanial effect, reducing significantly in vitro promastigotes growth (21-25%), an antiproliferative effect is also demonstrated by immune sera produced against recombinant r-pot B domain, and two other synthetic peptides (potB1LJ and potB2LJ). The LbB1LJ (residues 82-103, RERFKRIEPGLSSFATDQEGAK) and LbB2LJ (residues 102-121, AKQSLAGLLRFAEKAVPRSY) synthetic peptides belong to the N- and C-terminal portions, respectively, from conserved B domain (82-121) of Leishmania braziliensis NTPDase 1 (UniProt ID A4H7X3), and have high identity with their Leishmnia infantum NTPDase 1 counterparts. In addition, using these biomolecules in ELISA technique, IgG1 and IgG2 subclasses reactivities of either healthy dogs or infected by Leishmania infantum and classified clinically as asymptomatic, oligosymptomatic and symptomatic are tested. Analysis of distinct IgG1 and IgG2 seropositivities patterns suggest antibody subclasses binding epitopes along B domain for protection against infection, indicating this domain as a tool for prophylactic and immunotherapeutic investigations [Maia 2019b]
Localisation in Leishmania infantum: cell surface [Maia 2019b]; flagellum [Maia 2019b]; kinetoplast [Maia 2019b]
Source tissue in Leishmania infantum: promastigote [Maia 2013, Maia 2019a, Maia 2019b]; amastigote [Maia 2019a]; propagated in macrophages [Maia 2019a]
Variants in Leishmania infantum: purified recombinant LicNTPDase-2 is covalently immobilized onto a fused silica capillary tube to create an immobilized capillary enzyme reactor (ICER) based on LicNTPDase-2(LicNTPDase-2-ICER), development of a label-free online screening method, evaluation of the activity and stability of the enzyme by the multidimensional LicNTPDase-2-ICER method, overview [Magalhaes 2016]
Subunits in Leishmania infantum: x * 50000, SDS-PAGE [Maia 2013]
Molecular weight in Leishmania infantum: 50000 Da (x * 50000, SDS-PAGE) [Maia 2013]
pH optimum in Leishmania infantum: 7.4 (assay at) [Maia 2019a]; 8 (assay at) [Magalhaes 2016]
Temperature optimum in Leishmania infantum: 37 °C (assay at) [Maia 2019a]; 22 °C (assay at room temperature) [Magalhaes 2016]
Cloning in Leishmania infantum: recombinant expression of LicNTPDase-2 [Magalhaes 2016]
Purification in Leishmania infantum: recombinant LicNTPDase-2 [Magalhaes 2016]
Application in Leishmania infantum: analysis (immune sera that recognize specifically the B domain of NTPDase 1 are produced against synthetic peptides (LbB1LJ and LbB2LJ) derived from this domain of NTPDase from Leishmania brasiliensis. The polyclonal antibodies have effective anti-leishmanial effect, reducing significantly in vitro promastigotes growth (21-25%), an antiproliferative effect is also demonstrated by immune sera produced against recombinant r-pot B domain, and two other synthetic peptides (potB1LJ and potB2LJ). In addition, using these biomolecules in ELISA technique, IgG1 and IgG2 subclasses reactivities of either healthy dogs or infected by Leishmania infantum and classified clinically as asymptomatic, oligosymptomatic and symptomatic are tested. Analysis of distinct IgG1 and IgG2 seropositivities patterns suggest antibody subclasses binding epitopes along B domain for protection against infection, indicating this domain as a tool for prophylactic and immunotherapeutic investigations) [Maia 2019b]
Names used in Leishmania infantum: NTPDase 1 [Maia 2013, Maia 2019a, Maia 2019b]; nucleoside triphosphate diphosphohydrolase 1 [Maia 2013, Maia 2019a, Maia 2019b]; LicNTPDase-2 [Magalhaes 2016]; nucleoside triphosphate diphosphohydrolase 2 [Magalhaes 2016]; LINJ_15_0030 [Maia 2019b]

Protein in Trypanosoma brucei brucei: studied in [Leite 2007]
Natural substrates and products in Trypanosoma brucei brucei: ADP + H2O -> AMP + phosphate (hydrolysis of extracellular ADP) [Leite 2007]; AMP + H2O -> adenosine + phosphate (hydrolysis of extracellular AMP, low activity) [Leite 2007]; ATP + H2O -> ADP + phosphate (hydrolysis of extracellular ATP) [Leite 2007]; the enzyme plays a role in the salvage of purines from the extracellular medium in the organism [Leite 2007]
Substrates and products in Trypanosoma brucei brucei: ADP + H2O -> AMP + phosphate [Leite 2007]; AMP + H2O -> adenosine + phosphate (low activity) [Leite 2007]; ATP + H2O -> ADP + phosphate [Leite 2007]; CTP + H2O -> CDP + phosphate [Leite 2007]; GTP + H2O -> GDP + phosphate [Leite 2007]; ITP + H2O -> IDP + phosphate (best substrate) [Leite 2007]; substrate specificity, overview [Leite 2007]; TTP + H2O -> TDP + phosphate (low activity) [Leite 2007]; UTP + H2O -> UDP + phosphate [Leite 2007]
Metals and ions in Trypanosoma brucei brucei: Ca2+ (activates) [Leite 2007]; Mg2+ (activates, most effect divalent cation, activity profile, overview) [Leite 2007]; Mn2+ (activates, most effect divalent cation) [Leite 2007]; Zn2+ (activates) [Leite 2007]
Activators (+) in Trypanosoma brucei brucei: bafilomycin (13% activation at 0.001 mM) [Leite 2007]; Ouabain (13% activation at 1 mM) [Leite 2007]; Tartrate (14% activation at 10 mM) [Leite 2007]
Inhibitors (-) in Trypanosoma brucei brucei: 4,4'-diisothiocyanostilbene 2,2'-disulfonate (DIDS, an impermeable inhibitor) [Leite 2007]; 4-nitrophenyl phosphate (15% inhibition at 5 mM) [Leite 2007]; 5'-AMP (11% inhibition at 5 mM) [Leite 2007]; ADP (50% inhibition at 5 mM) [Leite 2007]; dipyridamole (10% inhibition at 0.01 mM) [Leite 2007]; Furosemide (20% inhibition at 1 mM) [Leite 2007]; no inhibition by oligomycin, ouabain, and molybdate [Leite 2007]; NaN3 (58% inhibition at 10 mM) [Leite 2007]; suramin (a P2 purinoreceptor antagonist, 50% inhibition at 0.05-0.5 mM) [Leite 2007]; vanadate (15% inhibition at 1 mM) [Leite 2007]
KM in Trypanosoma brucei brucei: 0.61 mM for ATP (pH 7.2, 30°C) [Leite 2007]
Source tissue in Trypanosoma brucei brucei: integument [Leite 2007]
pH optimum in Trypanosoma brucei brucei: 7.2 (assay at) [Leite 2007]
Temperature optimum in Trypanosoma brucei brucei: 30 °C (assay at) [Leite 2007]
Names used in Trypanosoma brucei brucei: E-NTPDase [Leite 2007]; ecto-ATPase [Leite 2007]; ecto-nucleoside triphosphate diphosphohydrolase [Leite 2007]

Protein in Ornithodoros savignyi: studied in [Mans 1998]; A7LH73, A7LH74 (A7LH73: isozyme I; collected from the Upington region in the Western Cape, South Africa by sifting of sand, isozyme I; A7LH74: isozyme II; collected from the Upington region in the Western Cape, South Africa by sifting of sand, isozyme II) [Stutzer 2009]
Natural substrates and products in Ornithodoros savignyi: ADP + H2O -> AMP + phosphate [Mans 1998]; ATP + 2 H2O -> AMP + 2 phosphate [Mans 1998]; salivary apyrases are nucleotide-metabolising enzymes that blood-feeding parasites utilise for modulation of extracellular nucleotides to prevent platelet activation and aggregation [Stutzer 2009]
Substrates and products in Ornithodoros savignyi: neglible hydrolysis of AMP [Mans 1998]; UDP + H2O -> UMP + phosphate [Mans 1998]; UTP + 2 H2O -> UMP + 2 phosphate [Mans 1998]
Metals and ions in Ornithodoros savignyi: Ca2+ (only ADP hydrolysed in the presence of Ca2+) [Mans 1998]; Mg2+ [Mans 1998]
Inhibitors (-) in Ornithodoros savignyi: DTT [Mans 1998]; EDTA (activity not restored with 5 mM Ca2+ or Mg2+ for periods up to 24h) [Mans 1998]; EGTA [Mans 1998]; HgCl [Mans 1998]; no inhibition by azide; no inhibition by orthovanadate; no inhibition by ouabain [Mans 1998]; NaF [Mans 1998]
KM in Ornithodoros savignyi: 0.76 mM for ATP [Mans 1998]; 1.04 mM for ADP [Mans 1998]
Specific activity in Ornithodoros savignyi: 200 µmol/min/mg (MgADP-) [Mans 1998]; 280 µmol/min/mg (CaADP-) [Mans 1998]; 360 µmol/min/mg (MgADP-) [Mans 1998]
Source tissue in Ornithodoros savignyi: salivary gland [Mans 1998, Stutzer 2009]
Post-translational modification in Ornithodoros savignyi: proteolytic modification (predicted site of cleavage for the mature protein of the 50-nucleotidase isoforms, mass spectrometry) [Stutzer 2009]
Subunits in Ornithodoros savignyi: x * 67000, recombinant, secreted isozyme I, SDS-PAGE [Stutzer 2009]; comparisons of predicted isozyme tertiary structure, N-terminal Edman sequence analysis and mass spectrometry, overview [Stutzer 2009]; comparisons of predicted isozyme tertiary structures, N-terminal Edman sequence analysis and mass spectrometry, overview [Stutzer 2009]
Molecular weight in Ornithodoros savignyi: 67000 Da (SDS-PAGE) [Mans 1998]; 67000 Da (x * 67000, recombinant, secreted isozyme I, SDS-PAGE) [Stutzer 2009]
pH optimum in Ornithodoros savignyi: 7 (assay at) [Stutzer 2009]
Temperature optimum in Ornithodoros savignyi: 25 °C (assay at) [Stutzer 2009]
Cloning in Ornithodoros savignyi: DNA and amino acid sequence determination and analysis of isozyme I, phylogenetic analysis, expression of isozyme I as secreted protein in Pichia pastoris strain GS115 [Stutzer 2009]; DNA and amino acid sequence determination and analysis of isozyme II, phylogenetic analysis [Stutzer 2009]
Purification in Ornithodoros savignyi: native enzyme from salivary gland by anion exchange chromatography, ultrafiltration, and cation exchange chromatography [Stutzer 2009]
Names used in Ornithodoros savignyi: 5'-nucleotidase [Stutzer 2009]; ecto-5'-nucleotidase [Stutzer 2009]; the apyrase belongs to the 5'-nucleotidase family [Stutzer 2009]

Protein in Toxoplasma gondii: NTP1 (Q27895) [Krug 2013a, Krug 2013b]; propagated in BALB/c mice [Tonin 2015]
Natural substrates and products in Toxoplasma gondii: ATP + 2 H2O -> AMP + 2 phosphate [Krug 2013a]; ADP + H2O -> AMP + phosphate [Tonin 2015]; ATP + H2O -> ADP + phosphate [Tonin 2015]
Substrates and products in Toxoplasma gondii: the activity of NTPDase for substrate ATP is superior to ADP. For the hydrolysis of ATP, a decreasing curve is observed, since increased concentration of substrate consequently reduces NTPDase activity. The opposite occurs with the hydrolysis of ADP, since increases in NTPDase activity are directly proportional to the elevation of substrate in the reaction [Tonin 2015]
Metals and ions in Toxoplasma gondii: Mg2+ (required) [Krug 2013a]; Ca2+ (required) [Tonin 2015]
Inhibitors (-) in Toxoplasma gondii: azide (inhibition of NTPDase activity of the Toxoplasma gondii is directly proportional to the largest concentration of azide used to ATP and ADP substratum) [Tonin 2015]
KM in Toxoplasma gondii: 0.084 mM for ATP (mutant enzyme E493G, at pH 7.4, temperature not specified in the publication) [Krug 2013a]; 0.12 mM for ATP (mutant enzyme R492G/E493G, at pH 7.4, temperature not specified in the publication) [Krug 2013a]; 2.5-3 mM for ATP (mutant enzyme R492G, at pH 7.4, temperature not specified in the publication) [Krug 2013a]; 3.4 mM for ATP (wild type enzyme, at pH 7.4, temperature not specified in the publication) [Krug 2013a]
kcat in Toxoplasma gondii: 280 s-1 for ATP (wild type enzyme, at pH 7.4, temperature not specified in the publication) [Krug 2013a]; 1230 s-1 for ATP (mutant enzyme R492G, at pH 7.4, temperature not specified in the publication) [Krug 2013a]; 1410 s-1 for ATP (mutant enzyme E493G, at pH 7.4, temperature not specified in the publication) [Krug 2013a]; 2200 s-1 for ATP (mutant enzyme R492G/E493G, at pH 7.4, temperature not specified in the publication) [Krug 2013a]
kcat/KM in Toxoplasma gondii: 81 mM-1 s-1 for ATP (wild type enzyme, at pH 7.4, temperature not specified in the publication) [Krug 2013a]; 490 mM-1 s-1 for ATP (mutant enzyme R492G, at pH 7.4, temperature not specified in the publication) [Krug 2013a]; 17000 mM-1 s-1 for ATP (mutant enzyme E493G, at pH 7.4, temperature not specified in the publication) [Krug 2013a]; 19000 mM-1 s-1 for ATP (mutant enzyme R492G/E493G, at pH 7.4, temperature not specified in the publication) [Krug 2013a]
Source tissue in Toxoplasma gondii: tachyzoite [Tonin 2015]
Variants in Toxoplasma gondii: E493G (the mutant of isoform NTPDase1 shows conversion of ATP/ADP specificity compared to the wild type enzyme) [Krug 2013a]; R492G (the mutant of isoform NTPDase1 shows conversion of ATP/ADP specificity compared to the wild type enzyme) [Krug 2013a]; R492G/E493G (the mutant of isoform NTPDase1 shows conversion of ATP/ADP specificity compared to the wild type enzyme) [Krug 2013a]
Subunits in Toxoplasma gondii: homotetramer [Krug 2013b]
pH optimum in Toxoplasma gondii: 8 [Tonin 2015]
Temperature optimum in Toxoplasma gondii: 37 °C [Tonin 2015]
Crystal structure in Toxoplasma gondii: in complex with (beta,gamma)-imido-ATP in the presence of Mg2+ ions, hanging drop vapor diffusion method, using Tris (pH 8.2-8.8, 100 mM), MgCl2 (50 mM), and pentaerythritol propoxylate (17/8 PO/OH, 23-25%, (v/v)) [Krug 2013a]; hanging drop vapor diffusion method, using 100 mM Tris pH 8.5, 50 mM MgCl2, 25% (v/v) pentaerythritol propoxylate [Krug 2013b]
Cloning in Toxoplasma gondii: expressed in Escherichia coli Rosetta pLysS cells [Krug 2013b]
Purification in Toxoplasma gondii: anion exchange column chromatography and gel filtration [Krug 2013b]
Names used in Toxoplasma gondii: NTPDase1 [Krug 2013a, Krug 2013b]; nucleoside triphosphate diphosphohydrolase 1 [Krug 2013b]; NTPDase [Tonin 2015]

Protein in Trypanosoma cruzi: Q6QHT8 [Fietto 2004]; Q6QHT8 (wild-type strains Y, CL, and Be-62, and hybrid strain and CL Brener) [Santos 2009]
Natural substrates and products in Trypanosoma cruzi: ADP + 2 H2O -> adenosine + 2 phosphate [Santos 2009]; ATP + 2 H2O -> AMP + 2 phosphate [Santos 2009]; Ecto-NTPDase1 is required in the infection process of trypanosomes into mammalian cells, overview. Ecto-NTPDase act as facilitators of infection and virulence in vitro and in vivo [Santos 2009]
Substrates and products in Trypanosoma cruzi: ADP + H2O -> AMP + phosphate [Fietto 2004]; ATP + 2 H2O -> AMP + 2 phosphate [Fietto 2004]; GDP + H2O -> GMP + phosphate [Fietto 2004]; GTP + 2 H2O -> GMP + 2 phosphate (best substrate) [Fietto 2004]; UDP + H2O -> UMP + phosphate [Fietto 2004]; UTP + 2 H2O -> UMP + 2 phosphate [Fietto 2004]
Inhibitors (-) in Trypanosoma cruzi: not inhibitory: sodium azide, bafilomycin A, ammonium molybdate, DMSO [Fietto 2004]; vanadate (1 mM, about 65% inhibition) [Fietto 2004]; 6-N,N-diethyl-beta,gamma-dibromomethylene-D-adenosine-5'-triphosphate (i.e. ARL 67156, a selective inhibitor of Ecto-ATPase, shows 30% inhibition of Ecto-ATPDase activities and 50% inhibition of trypomastigotes infectivity in vivo at 0.5 mM and 0.3 mM, respectively) [Santos 2009]; gadolinium (GdCl3, an Ecto-ATPDase inhibitor, shows 30% inhibition of Ecto-ATPDase activities and 60% inhibition of trypomastigotes infectivity in vivo at 0.3 mM and 0.5 mM, respectively) [Santos 2009]; inhibition of Ecto-ATPDase by ant-Ecto-NTPDase-anti-serum, inhibition of Ecto-ATPDase activities and of trypomastigotes infectivity in vivo [Santos 2009]; suramin (an Ecto-ATPDase inhibitor, shows 60% inhibition of Ecto-ATPDase activities and 75% inhibition of trypomastigotes infectivity in vivo at 0.1 mM and 0.5 mM, respectively) [Santos 2009]
Specific activity in Trypanosoma cruzi: 0.238 µmol/min/mg (ADPase activity, purified recombinant His-tagged enzyme) [Santos 2009]; 0.4 µmol/min/mg (ATPase activity, purified recombinant His-tagged enzyme) [Santos 2009]
Source tissue in Trypanosoma cruzi: external surface of all forms of parasite [Fietto 2004]; trypomastigote (sequential sub-cultivation in mammalian cells, at third to fourth passages most of the cell-derived trypomastigotes cannot penetrate mammalian cells and have differentiated into amastigote-like parasites that exhibit 3-4fold lower levels of Ecto-NTPDase activities) [Santos 2009]
Subunits in Trypanosoma cruzi: x * 58000, SDS-PAGE, x * 69000, deduced from gene sequence [Fietto 2004]
Molecular weight in Trypanosoma cruzi: 58000 Da (x * 58000, SDS-PAGE, x * 69000, deduced from gene sequence) [Fietto 2004]; 69000 Da (x * 58000, SDS-PAGE, x * 69000, deduced from gene sequence) [Fietto 2004]
pH optimum in Trypanosoma cruzi: 7.2 (assay at) [Santos 2009]
Temperature optimum in Trypanosoma cruzi: 37 °C (assay at) [Santos 2009]
Cloning in Trypanosoma cruzi: expression of the C-terminally His6-tagged enzyme in Escherichia coli strain BL21(DE3) [Santos 2009]
Purification in Trypanosoma cruzi: recombinant C-terminally His6-tagged enzyme from Escherichia coli strain BL21(DE3) by nickel affinity chromatography [Santos 2009]
Application in Trypanosoma cruzi: drug development (Ecto-NTPDase1 is a target candidate in chemotherapy of Chagas disease) [Santos 2009]
Names used in Trypanosoma cruzi: Apyrase [Santos 2009]; ecto-ATPDase [Santos 2009]; ecto-NTPDase [Santos 2009]; Ecto-NTPDase1 [Santos 2009]; ecto-nucleoside-triphosphate-diphosphohydrolase [Santos 2009]

Protein in Glycine max: expression in Lotus japonicus [McAlvin 2005]; studied in [Tanaka 2011a]
Substrates and products in Glycine max: ADP + H2O -> AMP + phosphate (ADPase activity of GS52 is consistently more than 1.5fold higher than the ATPase activity) [Tanaka 2011a]; ATP + 2 H2O -> AMP + 2 phosphate (ADPase activity of GS52 is consistently more than 1.5fold higher than the ATPase activity) [Tanaka 2011a]; CTP + 2 H2O -> CMP + 2 phosphate [Tanaka 2011a]; GDP + H2O -> GMP + phosphate [Tanaka 2011a]; GTP + 2 H2O -> GMP + 2 phosphate [Tanaka 2011a]; ITP + 2 H2O -> IMP + 2 phosphate [Tanaka 2011a]; GS52 enzyme exhibits broad substrate specificity, but its activity on pyrimidine nucleotides and diphosphate nucleotides is significantly higher than on ATP due to low specificity for the adenine base within the substratebinding pocket of the enzyme. No hydrolytic activity with AMP [Tanaka 2011a]; UDP + H2O -> UMP + phosphate [Tanaka 2011a]; UTP + 2 H2O -> UMP + 2 phosphate [Tanaka 2011a]
Metals and ions in Glycine max: Ca2+ (the most effective activating divalent cation) [Tanaka 2011a]; activating cations in descending effectivity order: Ca2+, Mg2+, Ni2+, Co2+ = Mn2+ = Cd2+, Zn2+ = Cu2+ for ATPase activity, and Ca2+, Mg2+, Ni2+ = Co2+, Mn2+ = Cu2+, Cd2+ = Zn2+ for ADPase activity [Tanaka 2011a]
Inhibitors (-) in Glycine max: EDTA (complete inhibition at 1 M) [Tanaka 2011a]
KM in Glycine max: 0.309 mM for ADP (pH and temperature not specified in the publication) [Tanaka 2011a]; 0.424 mM for ATP (pH and temperature not specified in the publication) [Tanaka 2011a]
kcat/KM in Glycine max: 1.28 mM-1 s-1 for ATP (pH and temperature not specified in the publication) [Tanaka 2011a]; 3.02 mM-1 s-1 for ADP (pH and temperature not specified in the publication) [Tanaka 2011a]
Function in Glycine max: evolution (GS52 is a member of the NTPDase/apyrase family) [Tanaka 2011a]; physiological function (important role for the Glycine max ecto-apyrase GS52 in rhizobial root hair infection and root nodule formation) [Tanaka 2011a]
Source tissue in Glycine max: root [Tanaka 2011a]; root hair [Tanaka 2011a]; root nodule [Tanaka 2011a]
Variants in Glycine max: D209A (site-directed mutagenesis, the mutant enzyme shows reduced activity compared to the wild-type enzyme) [Tanaka 2011a]; E182A (site-directed mutagenesis, the mutant enzyme shows reduced activity compared to the wild-type enzyme) [Tanaka 2011a]; Q216A (site-directed mutagenesis, the mutant enzyme shows reduced activity compared to the wild-type enzyme) [Tanaka 2011a]; S214A (site-directed mutagenesis, the mutant enzyme shows reduced activity compared to the wild-type enzyme) [Tanaka 2011a]
Subunits in Glycine max: GS52 apyrase structure modeling of apo-form and tertiary complex with the nonhydrolyzable ATP analogue AMPPNP and cofactor Ca2+, overview [Tanaka 2011a]
Cloning in Glycine max: quantitative real-time RT-PCR expression analysis, recombinant expression of HA-tagged wild-type and mutant enzymes in transgenic soybean roots via Agrobacterium rhizogenes-mediated hairy root transformation, expression of His-tagged wild-type and mutant enzymes in Escherichia coli [Tanaka 2011a]
Purification in Glycine max: recombinant His-tagged wild-type and mutant enzymes from Escherichia coli [Tanaka 2011a]
Application in Glycine max: agriculture (expression of enzyme in in Lotus japonicus results in enhanced nodulation that correlates with expression level) [McAlvin 2005]
Names used in Glycine max: ecto-apyrase [Tanaka 2011a]; GS52 [Tanaka 2011a]

References:
[Mans 1998] Mans, B.J.; Gaspar, A.I.; Louw, A.I.; Neitz, A.W.H. Purification and characterization of apyrase from the tick, Ornithodoros savignyi (1998), Comp. Biochem. Physiol. B, 120, 617-624.
[Fietto 2004] Fietto, J.L.R.; DeMarco, R.; Nascimento, I.P.; Castro, I.M.; Carvalho, T.M.U.; de Souza, W.; Bahia, M.T.; Alves, M.J.M.; Verjovski-Almeida, S. Characterization and immunolocalization of an NTP diphosphohydrolase of Trypanosoma cruzi (2004), Biochem. Biophys. Res. Commun., 316, 454-460.
[Faudry 2006] Faudry, E.; Santana, J.M.; Ebel, C.; Vernet, T.; Teixeira, A.R. Salivary apyrases of Triatoma infestans are assembled into homo-oligomers (2006), Biochem. J., 396, 509-515.
[Faudry 2004a] Faudry, E.; Rocha, P.S.; Vernet, T.; Lozzi, S.P.; Teixeira, A.R. Kinetics of expression of the salivary apyrases in Triatoma infestans (2004), Insect Biochem. Mol. Biol., 34, 1051-1058.
[Faudry 2004b] Faudry, E.; Lozzi, S.P.; Santana, J.M.; DSouza-Ault, M.; Kieffer, S.; Felix, C.R.; Ricart, C.A.; Sousa, M.V.; Vernet, T.; Teixeira, A.R. Triatoma infestans apyrases belong to the 5-nucleotidase family (2004), J. Biol. Chem., 279, 19607-19613.
[McAlvin 2005] McAlvin, C.B.; Stacey, G. Transgenic expression of the soybean apyrase in Lotus japonicus enhances nodulation (2005), Plant Physiol., 137, 1456-1462.
[Leite 2007] Leite, M.d.S.; Thomaz, R.; Fonseca, F.V.; Panizzutti, R.; Vercesi, A.E.; Meyer-Fernandes, J.R. Trypanosoma brucei brucei: Biochemical characterization of ecto-nucleoside triphosphate diphosphohydrolase activities (2007), Exp. Parasitol., 115, 315-323.
[Stutzer 2009] Stutzer, C.; Mans, B.J.; Gaspar, A.R.; Neitz, A.W.; Maritz-Olivier, C. Ornithodoros savignyi: Soft tick apyrase belongs to the 5'-nucleotidase family (2009), Exp. Parasitol., 122, 318-327.
[Sansom 2008] Sansom, F.M.; Riedmaier, P.; Newton, H.J.; Dunstone, M.A.; Mueller, C.E.; Stephan, H.; Byres, E.; Beddoe, T.; Rossjohn, J.; Cowan, P.J.; dApice, A.J.; Robson, S.C.; Hartland, E.L. Enzymatic properties of an ecto-nucleoside triphosphate diphosphohydrolase from Legionella pneumophila: substrate specificity and requirement for virulence (2008), J. Biol. Chem., 283, 12909-12918.
[Santos 2009] Santos, R.F.; Possa, M.A.; Bastos, M.S.; Guedes, P.M.; Almeida, M.R.; Demarco, R.; Verjovski-Almeida, S.; Bahia, M.T.; Fietto, J.L. Influence of Ecto-nucleoside triphosphate diphosphohydrolase activity on Trypanosoma cruzi infectivity and virulence (2009), PLoS Negl. Trop. Dis., 3, e387.
[Tanaka 2011a] Tanaka, K.; Nguyen, C.T.; Libault, M.; Cheng, J.; Stacey, G. Enzymatic activity of the soybean ecto-apyrase GS52 is essential for stimulation of nodulation (2011), Plant Physiol., 155, 1988-1998.
[Zebisch 2013] Zebisch, M.; Schaefer, P.; Lauble, P.; Straeter, N. New crystal forms of NTPDase1 from the bacterium Legionella pneumophila (2013), Acta Crystallogr. Sect. F, 69, 257-262.
[Krug 2013a] Krug, U.; Totzauer, R.; Zebisch, M.; Straeter, N. The ATP/ADP substrate specificity switch between Toxoplasma gondii NTPDase1 and NTPDase3 is caused by an altered mode of binding of the substrate base (2013), ChemBioChem, 14, 2292-2300.
[Maia 2013] Maia, A.C.; Porcino, G.N.; Detoni, M.d.e..L.; Emidio, N.B.; Marconato, D.G.; Faria-Pinto, P.; Fessel, M.R.; Reis, A.B.; Juliano, L.; Juliano, M.A.; Marques, M.J.; Vasconcelos, E.G. An antigenic domain within a catalytically active Leishmania infantum nucleoside triphosphate diphosphohydrolase (NTPDase 1) is a target of inhibitory antibodies (2013), Parasitol. Int., 62, 44-52.
[Krug 2013b] Krug, U.; Totzauer, R.; Straeter, N. The crystal structure of Toxoplasma gondii nucleoside triphosphate diphosphohydrolase 1 represents a conformational intermediate in the reductive activation mechanism of the tetrameric enzyme (2013), Proteins, 81, 1271-1276.
[Tonin 2015] Tonin, A.; Da Silva, A.; Zanini, D.; Pelinson, L.; Schetinger, M.; Camillo, G.; Vogel, F.; de La Rue, M.; Jaques, J.; Lopes, S. Biochemical detection of enzymes NTPDase in tachyzoites of Toxoplasma gondii and possible functional correlations (2015), Comp. Clin. Pathol., 24, 393-397 .
[Maia 2019a] Maia, A.C.R.G.; Porcino, G.N.; Detoni, M.L.; Quellis, L.R.; Emidio, N.B.; Marconato, D.G.; Messias, W.F.; Soldati, L.L.; Faria-Pinto, P.; Capriles, P.V.; Coimbra, E.S.; Marques, M.J.; Vasconcelos, E.G. Leishmania infantum amastigote nucleoside triphosphate diphosphohydrolase 1 (NTPDase 1) Its inhibition as a new insight into mode of action of pentamidine (2019), Exp. Parasitol., 200, 1-6 .
[Magalhaes 2016] Magalhaes, L.; de Oliveira, A.H.C.; de Souza Vasconcellos, R.; Mariotini-Moura, C.; de Cassia Firmino, R.; Fietto, J.L.R.; Cardoso, C.L. Label-free assay based on immobilized capillary enzyme reactor of Leishmania infantum nucleoside triphosphate diphosphohydrolase (LicNTPDase-2-ICER-LC/UV) (2016), J. Chromatogr. B, 1008, 98-107 .
[Maia 2019b] Maia, A.C.R.G.; Porcino, G.N.; Faria-Pinto, P.; Mendes, T.V.; Antinarelli, L.M.R.; Coimbra, E.S.; Reis, A.B.; Juliano, L.; Juliano, M.A.; Marques, M.J.; Vasconcelos, E.G. Leishmania infantum nucleoside triphosphate diphosphohydrolase 1 (NTPDase 1) B-domain Antibody antiproliferative effect on the promastigotes and IgG subclass responses in canine visceral leishmaniasis (2019), Vet. Parasitol., 271, 38-44 .